SRSF10: innate immunity interactions
Curated in InnateDB. Organism: Homo sapiens.

- EEB physically associates with SRSF10 (physical association). anti bait coimmunoprecipitation, epithelial cell, prostate gland, PMID 24457600
- RNF2 (RING1B) physically associates with SRSF10 (physical association). coimmunoprecipitation, epithelial cell, prostate gland, PMID 24457600